Regulated entity: CAMK2B
Type: protein
Organism: Homo sapiens
Identifier: Q13554
Protein name: Calcium/calmodulin-dependent protein kinase type II subunit beta

Curated causal relations that act on it:
1. CAMK2B (Calcium/calmodulin-dependent protein kinase type II subunit beta) up-regulates the activity of CAMK2B by phosphorylation at Thr287 (SMMHRQEtVECLKKF).
  Evidence (PMID 2842767): Ca2+/calmodulin-dependent protein kinase II: identification of threonine-286 as the autophosphorylation site in the alpha subunit associated with the generation of Ca2+-independent activity.